MNXR135463: alpha-glucosidase

Reaction: D-fructose + D-glucose = H2O
Not balanced or not checked.
Compounds:
- D-fructose (MNXM1363862; chebi:37721), C6H12O6, charge 0, SMILES OC[C@H]1OC(O)(CO)[C@@H](O)[C@@H]1O
- D-glucose (MNXM1364061; chebi:4167), C6H12O6, charge 0, SMILES OC[C@H]1OC(O)[C@H](O)[C@@H](O)[C@@H]1O
- H2O (WATER; mnx:WATER), H2O, charge 0, SMILES [H]O[H]
EC numbers: 3.2.1.20 (alpha-glucosidase)

The same reaction in each source database:
- ModelSEED rxn07037: H2O = D-Glucose + D-Fructose
